O-phosphoethanolamine
Type: small molecule
Organism: Homo sapiens
Identifier: CHEBI:17553

Targets:
O-phosphoethanolamine (small molecule) up-regulates GABARAP by chemical activation. PMID 16303767